L-tryptophan biosynthesis in Shewanella woodyi (strain ATCC 51908 / MS32)

Class: Amino-acid biosynthesis

Sub-pathway: L-tryptophan from chorismate
Step 5 of 5: Tryptophan synthase beta chain, gene trpB (Swoo_2916), UniProt B1KK02, EC 4.2.1.20
  (1S,2R)-1-C-(indol-3-yl)glycerol 3-phosphate + L-serine = D-glyceraldehyde 3-phosphate + L-tryptophan + H2O [RHEA:10532]
  Cofactors: pyridoxal 5'-phosphate
  Evidence for the pathway: by sequence model
